Regulated entity: DCN
Type: protein
Organism: Homo sapiens
Identifier: P07585
Protein name: Decorin

Curated causal relations that act on it:
1. MMP2 (72 kDa type IV collagenase) destabilizes DCN by cleavage at Ser240 (ISRVDAAsLKGLNNL), Glu30 (GLFDFMLeDEASGIG).
  Evidence (PMID 9148753; in vitro): Degradation of decorin by matrix metalloproteinases. These data indicate proteolytic degradation of DCN by MMP-2, MMP-3 and MMP-7, and suggest the possibility that, under pathophysiological conditions, the digestion by the MMPs may induce tissue reactions mediated by TGF-beta1 released from DCN in the connective tissues.
2. MMP3 (Stromelysin-1) destabilizes DCN by cleavage at Ser240 (ISRVDAAsLKGLNNL).
  Evidence (PMID 9148753; in vitro): Degradation of decorin by matrix metalloproteinases. These data indicate proteolytic degradation of DCN by MMP-2, MMP-3 and MMP-7, and suggest the possibility that, under pathophysiological conditions, the digestion by the MMPs may induce tissue reactions mediated by TGF-beta1 released from DCN in the connective tissues.
3. MMP7 (Matrilysin) destabilizes DCN by cleavage at Glu30 (GLFDFMLeDEASGIG), Glu273 (ANTPHLReLHLDNNK).
  Evidence (PMID 9148753; in vitro): Degradation of decorin by matrix metalloproteinases. These data indicate proteolytic degradation of DCN by MMP-2, MMP-3 and MMP-7, and suggest the possibility that, under pathophysiological conditions, the digestion by the MMPs may induce tissue reactions mediated by TGF-beta1 released from DCN in the connective tissues.